RHEA:48188: (9Z,12Z)-octadecadienoyl-CoA + oxidized [electron-transfer flavoprotein] + H(+) = (2E,9Z,12Z)-octadecatrienoyl-CoA + reduced [electron-transfer flavoprotein]

Left side:
- (9Z,12Z)-octadecadienoyl-CoA [linoleoyl-CoA(4−)]: CHEBI:57383; formula C39H62N7O17P3S, charge -4; SMILES CCCCC/C=C\C/C=C\CCCCCCCC(=O)SCCNC(=O)CCNC(=O)[C@H](O)C(C)(C)COP(=O)([O-])OP(=O)([O-])OC[C@H]1O[C@@H](n2cnc3c(N)ncnc32)[C@H](O)[C@@H]1OP(=O)([O-])[O-]
- oxidized [electron-transfer flavoprotein]: GENERIC:10685; reactive part FAD (CHEBI:57692)
- H(+) [hydron]: CHEBI:15378; formula H, charge 1; SMILES [H+]
Right side:
- (2E,9Z,12Z)-octadecatrienoyl-CoA [(2E,9Z,12Z)-octadecatrienoyl-CoA(4−)]: CHEBI:77558; formula C39H60N7O17P3S, charge -4; SMILES CCCCC/C=C\C/C=C\CCCCC/C=C/C(=O)SCCNC(=O)CCNC(=O)[C@H](O)C(C)(C)COP(=O)([O-])OP(=O)([O-])OC[C@H]1O[C@@H](n2cnc3c(N)ncnc32)[C@H](O)[C@@H]1OP(=O)([O-])[O-]
- reduced [electron-transfer flavoprotein]: GENERIC:10686; reactive part FADH2 (CHEBI:58307)
Reaction SMILES (left to right): CCCCC/C=C\C/C=C\CCCCCCCC(=O)SCCNC(=O)CCNC(=O)[C@H](O)C(C)(C)COP(=O)([O-])OP(=O)([O-])OC[C@H]1O[C@@H](N2C=NC3=C2N=CN=C3N)[C@H](O)[C@@H]1OP(=O)([O-])[O-].CC1=CC2=C(C=C1C)N(C[C@H](O)[C@H](O)[C@H](O)COP(=O)([O-])OP(=O)([O-])OC[C@H]1O[C@@H](N3C=NC4=C3N=CN=C4N)[C@H](O)[C@@H]1O)C1=NC(=O)[N-]C(=O)C1=N2.[H+]>>CCCCC/C=C\C/C=C\CCCCC/C=C/C(=O)SCCNC(=O)CCNC(=O)[C@H](O)C(C)(C)COP(=O)([O-])OP(=O)([O-])OC[C@H]1O[C@@H](N2C=NC3=C2N=CN=C3N)[C@H](O)[C@@H]1OP(=O)([O-])[O-].CC1=CC2=C(C=C1C)N(C[C@H](O)[C@H](O)[C@H](O)COP(=O)([O-])OP(=O)([O-])OC[C@H]1O[C@@H](N3C=NC4=C3N=CN=C4N)[C@H](O)[C@@H]1O)C1=C(N2)C(=O)NC(=O)N1
Status: approved, chemically balanced.
Gene Ontology function: GO:0004466 long-chain fatty acyl-CoA dehydrogenase activity
Specific form of: a long-chain 2,3-saturated fatty acyl-CoA + oxidized [electron-transfer flavoprotein] + H(+) = a long-chain (2E)-enoyl-CoA + reduced [electron-transfer flavoprotein] (RHEA:17721)

Enzymes curated in Swiss-Prot (13 proteins, 6 organisms):
- Homo sapiens (Human): ACADL, Long-chain specific acyl-CoA dehydrogenase, mitochondrial (P28330; physiological direction left-to-right; curator inference; PMID:17564966); ACADVL, Very long-chain acyl-CoA dehydrogenase, mitochondrial (P49748; physiological direction left-to-right; curator inference; PMID:17564966); ACAD9, Complex I assembly factor ACAD9, mitochondrial (Q9H845; physiological direction left-to-right; experimental; PMID:16020546, PMID:24158852)
- Bos taurus (Bovine): ACADVL, Very long-chain specific acyl-CoA dehydrogenase, mitochondrial (P48818; physiological direction left-to-right; by similarity)
- Macaca fascicularis (Crab-eating macaque) (Cynomolgus monkey): ACADL, Long-chain specific acyl-CoA dehydrogenase, mitochondrial (Q60HI0; physiological direction left-to-right; by similarity); ACADVL, Very long-chain specific acyl-CoA dehydrogenase, mitochondrial (Q8HXY7; physiological direction left-to-right; by similarity)
- Mus musculus (Mouse): Acadvl, Very long-chain specific acyl-CoA dehydrogenase, mitochondrial (P50544; physiological direction left-to-right; by similarity); Acadl, Long-chain specific acyl-CoA dehydrogenase, mitochondrial (P51174; physiological direction left-to-right; by similarity); Acad9, Complex I assembly factor ACAD9, mitochondrial (Q8JZN5; physiological direction left-to-right; by similarity)
- Rattus norvegicus (Rat): Acad9, Complex I assembly factor ACAD9, mitochondrial (B1WC61; physiological direction left-to-right; by similarity); Acadl, Long-chain specific acyl-CoA dehydrogenase, mitochondrial (P15650; physiological direction left-to-right; by similarity); Acadvl, Very long-chain specific acyl-CoA dehydrogenase, mitochondrial (P45953; physiological direction left-to-right; by similarity)
- Sus scrofa (Pig): ACADL, Long-chain specific acyl-CoA dehydrogenase, mitochondrial (P79274; physiological direction left-to-right; by similarity)

Literature: PMID:16020546
